Left side:
- corticosterone: CHEBI:16827; formula C21H30O4, charge 0; SMILES C[C@]12C[C@H](O)[C@H]3[C@@H](CCC4=CC(=O)CC[C@@]43C)[C@@H]1CC[C@@H]2C(=O)CO
- NAD(+) [NAD(1−)]: CHEBI:57540; formula C21H26N7O14P2, charge -1; SMILES NC(=O)c1ccc[n+]([C@@H]2O[C@H](COP(=O)([O-])OP(=O)([O-])OC[C@H]3O[C@@H](n4cnc5c(N)ncnc54)[C@H](O)[C@@H]3O)[C@@H](O)[C@H]2O)c1
Right side:
- 11-dehydrocorticosterone: CHEBI:78600; formula C21H28O4, charge 0; SMILES C[C@]12CC(=O)[C@H]3[C@@H](CCC4=CC(=O)CC[C@@]43C)[C@@H]1CC[C@@H]2C(=O)CO
- NADH [NADH(2−)]: CHEBI:57945; formula C21H27N7O14P2, charge -2; SMILES NC(=O)C1=CN([C@@H]2O[C@H](COP(=O)([O-])OP(=O)([O-])OC[C@H]3O[C@@H](n4cnc5c(N)ncnc54)[C@H](O)[C@@H]3O)[C@@H](O)[C@H]2O)C=CC1
- H(+) [hydron]: CHEBI:15378; formula H, charge 1; SMILES [H+]
Reaction SMILES (left to right): [H][C@@]12CC[C@]([H])(C(=O)CO)[C@@]1(C)C[C@H](O)[C@@]1([H])[C@@]2([H])CCC2=CC(=O)CC[C@@]21C.NC(=O)C1=CC=C[N+]([C@@H]2O[C@H](COP(=O)([O-])OP(=O)([O-])OC[C@H]3O[C@@H](N4C=NC5=C4N=CN=C5N)[C@H](O)[C@@H]3O)[C@@H](O)[C@H]2O)=C1>>[H][C@@]12CC[C@]([H])(C(=O)CO)[C@@]1(C)CC(=O)[C@@]1([H])[C@@]2([H])CCC2=CC(=O)CC[C@@]21C.NC(=O)C1=CN([C@@H]2O[C@H](COP(=O)([O-])OP(=O)([O-])OC[C@H]3O[C@@H](N4C=NC5=C4N=CN=C5N)[C@H](O)[C@@H]3O)[C@@H](O)[C@H]2O)C=CC1.[H+]
Status: approved, chemically balanced.

Enzymes curated in Swiss-Prot (8 proteins, 8 organisms):
- Bos taurus (Bovine): HSD11B2, 11-beta-hydroxysteroid dehydrogenase type 2 (O77667; physiological direction left-to-right; experimental; PMID:10822012)
- Danio rerio (Zebrafish) (Brachydanio rerio): hsd11b2, 11-beta-hydroxysteroid dehydrogenase type 2 (F1QLP1; physiological direction left-to-right; experimental; PMID:22796344)
- Homo sapiens (Human): HSD11B2, 11-beta-hydroxysteroid dehydrogenase type 2 (P80365; physiological direction left-to-right; experimental; PMID:10497248, PMID:17314322, PMID:22796344, PMID:7859916)
- Mus musculus (Mouse): Hsd11b2, 11-beta-hydroxysteroid dehydrogenase type 2 (P51661; physiological direction left-to-right; experimental; PMID:22796344, PMID:30902677, PMID:31600723)
- Oryctolagus cuniculus (Rabbit): HSD11B2, 11-beta-hydroxysteroid dehydrogenase type 2 (P51976; physiological direction left-to-right; experimental; PMID:7750480)
- Ovis aries (Sheep): HSD11B2, 11-beta-hydroxysteroid dehydrogenase type 2 (P50168; physiological direction left-to-right; experimental; PMID:7929304)
- Rattus norvegicus (Rat): Hsd11b2, 11-beta-hydroxysteroid dehydrogenase type 2 (P50233; physiological direction left-to-right; experimental; PMID:7649078)
- Sesamum indicum (Oriental sesame) (Sesamum orientale): SOP2, 11-beta-hydroxysteroid dehydrogenase A (Q93W57; experimental; PMID:11950969, PMID:15331088)

Literature: PMID:17314322, PMID:7859916, PMID:10497248

These participants make up RHEA:42204: corticosterone + NAD(+) = 11-dehydrocorticosterone + NADH + H(+)
Gene Ontology function: GO:0070523 11-beta-hydroxysteroid dehydrogenase (NAD+) activity
Cross-references: KEGG R03847
Specific form of: an 11beta-hydroxysteroid + NAD(+) = an 11-oxosteroid + NADH + H(+) (RHEA:53116)
